Organism: Bacteroides thetaiotaomicron (strain ATCC 29148 / DSM 2079 / JCM 5827 / CCUG 10774 / NCTC 10582 / VPI-5482 / E50)

Sub-pathway: XMP from xanthine
Step 1 of 1: Xanthine phosphoribosyltransferase, gene xpt (BT_0427), UniProt Q8AAN7, EC 2.4.2.22
  XMP + diphosphate = xanthine + 5-phospho-alpha-D-ribose 1-diphosphate [RHEA:10800]
  Location: Cytoplasm
  Function: Converts the preformed base xanthine, a product of nucleic acid breakdown, to xanthosine 5'-monophosphate (XMP), so it can be reused for RNA or DNA synthesis.
  Evidence for the pathway: by sequence model

Pathway: XMP biosynthesis via salvage pathway (purine metabolism) in Bacteroides thetaiotaomicron (strain ATCC 29148 / DSM 2079 / JCM 5827 / CCUG 10774 / NCTC 10582 / VPI-5482 / E50).
